Possible Homo sapiens genes, matched automatically to the figure's text: ROS1, DUSP1, DUSP8, DUSP5

Caption: Scheme of proposed IS-induced apoptosis via ROS-NRF2 and MAPK signaling pathways in human astrocytes.
Paper: Indoxyl Sulfate Induces Apoptosis through Oxidative Stress and Mitogen-Activated Protein Kinase Signaling Pathway Inhibition in Human Astrocytes. Yi-Ting Lin, et al. J Clin Med. 2019 Feb;8(2):191. PMC6406290, Figure 10
Pathway figure: Scheme of proposed IS-induced apoptosis via ROS-NRF2 and MAPK signaling pathways in human astrocytes
